Pathway figure: Cross talk between the p53 and p16 pathways through DDR
Paper: Real-time in vivo imaging of p16Ink4a gene expression: a new approach to study senescence stress signaling in living animals. Naoko Ohtani, et al. Cell Div. 2010;5:1-1. PMC2821322, F4
Text mining of the figure suggests these Homo sapiens genes: DNMT1, HRAS, CDKN2A, TP53, NRAS, KRAS

Caption: Cross talk between the p53 and p16 pathways through DDR. Although oncogenic Ras signaling has a potential to activate p16Ink4a gene expression, this effect is initially counteracted by an elevation of DNMT1 level and thereby causes a strong proliferative burst, resulting in the accumulation of DNA damage. The accumulation of DNA damage activates ROS production, which in turn blocks DNMT1 gene expression, thereby causing epigenetic derepression of p16Ink4a gene expression and thus senescence cell cycle arrest. This pathway is counterbalanced by the p53 pathway because p53 is immediately activated by DNA damage and blocks proliferation of damaged cells that cause further accumulation of DNA damage. Thus, the DDR pathway-induced p16Ink4a expression is accelerated in the event of p53 inactivation.
